# Malonic Aciduria (SMP0000198, PW000207)

Organism: Homo sapiens
Category: Metabolite Pathway / Disease

## Reactions
1. L-Valine => (S)-Methylmalonic acid semialdehyde; in Mitochondrial Matrix
2. NAD + (S)-Methylmalonic acid semialdehyde + Coenzyme A + Water => Propionyl-CoA + NADH + Hydrogen carbonate; catalysed by Methylmalonate-semialdehyde dehydrogenase [acylating], mitochondrial (ALDH6A1); in Cytosol
3. Adenosine triphosphate + Propionyl-CoA + Hydrogen carbonate => S-Methylmalonyl-CoA + Adenosine diphosphate + Hydrogen; catalysed by Propionyl-CoA carboxylase (PCCA, PCCB); EC 6.4.1.3; in Cytosol
4. S-Methylmalonyl-CoA => R-Methylmalonyl-CoA; catalysed by Methylmalonyl-CoA epimerase, mitochondrial (MCEE); EC 5.1.99.1; in Mitochondrial Matrix
5. R-Methylmalonyl-CoA <=> Succinyl-CoA; in Mitochondrion
6. Adenosine monophosphate + Propionyl-CoA + Pyrophosphate <=> Propinol adenylate + Adenosine triphosphate + Pantetheine; catalysed by Acetyl-coenzyme A synthetase 2-like, mitochondrial (ACSS1); EC 6.2.1.1; in Cytosol
7. Propinol adenylate <=> Adenosine monophosphate + Propionic acid; catalysed by Acyl-CoA synthetase short-chain family member 3, mitochondrial (ACSS3); EC 6.2.1.1; in Cytosol
8. Propinol adenylate + Adenosine triphosphate + Pantetheine <=> Adenosine monophosphate + Propionyl-CoA + Pyrophosphate; catalysed by Acyl-CoA synthetase short-chain family member 3, mitochondrial (ACSS3); EC 6.2.1.1; in Cytosol
9. Propinol adenylate <=> Adenosine monophosphate + Propionic acid; catalysed by Acetyl-coenzyme A synthetase 2-like, mitochondrial (ACSS1); EC 6.2.1.1; in Cytosol
10. Water + (S)-Methylmalonic acid semialdehyde + NAD => Methylmalonic acid + NADH; in Mitochondrial Matrix
11. Oxoglutaric acid + β-Alanine => L-Glutamic acid + Malonic semialdehyde; catalysed by 4-aminobutyrate aminotransferase, mitochondrial (ABAT); in Cytosol
12. NAD + Coenzyme A + Malonic semialdehyde => Carbon dioxide + Acetyl-CoA + NADH; catalysed by Methylmalonate-semialdehyde dehydrogenase [acylating], mitochondrial (ALDH6A1); in Mitochondrion
13. Adenosine triphosphate + Acetyl-CoA + Hydrogen carbonate => Adenosine diphosphate + Malonyl-CoA + Phosphoric acid; catalysed by Acetyl-CoA carboxylase 1 (ACACA); in Cytosol
14. Malonyl-CoA => Carbon dioxide + Acetyl-CoA; catalysed by Malonyl-CoA decarboxylase, mitochondrial (MLYCD); EC 4.1.1.9; in Cytosol
15. 2 Acetyl-CoA <=> Acetoacetyl-CoA + Coenzyme A; catalysed by Acetyl-CoA acetyltransferase, mitochondrial (ACAT1); EC 2.3.1.9; in Mitochondrion
16. Malonyl-CoA <=> Malonyl-CoA semialdehyde; in Cytosol
17. Malonyl-CoA semialdehyde <=> 3-Hydroxypropionyl-CoA; in Mitochondrial Matrix
18. 3-Hydroxypropionyl-CoA <=> Acrylyl-CoA + Water; catalysed by Enoyl-CoA hydratase, mitochondrial (ECHS1); EC 4.2.1.17; in Cytosol
19. Acrylyl-CoA + electron-transfer flavoprotein <=> Propionyl-CoA + Reduced electron-transfer flavoprotein; catalysed by Medium-chain specific acyl-CoA dehydrogenase, mitochondrial (ACADM); EC 1.3.8.7; in Cytosol
20. 3-Hydroxypropionyl-CoA + Water <=> Coenzyme A + Hydroxypropionic acid; catalysed by 3-hydroxyisobutyryl-CoA hydrolase, mitochondrial (HIBCH); EC 3.1.2.4; in Cytosol
21. 2-Hydroxybutyric acid + NAD <=> 2-Ketobutyric acid + NADH + Hydrogen Ion; catalysed by L-lactate dehydrogenase A-like 6B (LDHAL6B); EC 1.1.1.27; in Mitochondrial Matrix
22. Coenzyme A + 2-Ketobutyric acid + NAD => Propionyl-CoA + NADH; catalysed by branched-chain alpha-keto dehydrogenase complex (DBT, DLD, BCKDHA, BCKDHB); EC 2.3.1.168; in Mitochondrial Matrix

## Linked pathways
Intestinal Microflora via Hydroxypropionic acid, Propionic acid; Tricarboxylate Transport System via Citric acid, Acetyl-CoA; Valine, Leucine, and Isoleucine Degradation (SMP0000032) via Propionyl-CoA; Citric Acid Cycle (SMP0000057) via Succinyl-CoA; Pyruvate Metabolism (SMP0000060) via Acetyl-CoA; Cysteine and Methionine Metabolism via 2-Ketobutyric acid; Glycine, Serine, and Threonine Metabolism via 2-Ketobutyric acid; Pantothenate and CoA Biosynthesis (SMP0000027) via β-Alanine

## Proteins
Enoyl-CoA hydratase, mitochondrial (ECHS1, P30084); Acyl-CoA synthetase short-chain family member 3, mitochondrial (ACSS3, Q9H6R3); 2-oxoisovalerate dehydrogenase subunit alpha, mitochondrial (BCKDHA, P12694); 2-oxoisovalerate dehydrogenase subunit beta, mitochondrial (BCKDHB, P21953); Medium-chain specific acyl-CoA dehydrogenase, mitochondrial (ACADM, P11310); Acetyl-CoA acetyltransferase, mitochondrial (ACAT1, P24752); 4-aminobutyrate aminotransferase, mitochondrial (ABAT, P80404); Malonyl-CoA decarboxylase, mitochondrial (MLYCD, O95822); Methylmalonyl-CoA epimerase, mitochondrial (MCEE, Q96PE7); Propionyl-CoA carboxylase alpha chain, mitochondrial (PCCA, P05165); Propionyl-CoA carboxylase beta chain, mitochondrial (PCCB, P05166); 3-hydroxyisobutyryl-CoA hydrolase, mitochondrial (HIBCH, Q6NVY1); L-lactate dehydrogenase A-like 6B (LDHAL6B, Q9BYZ2); Lipoamide acyltransferase component of branched-chain alpha-keto acid dehydrogenase complex, mitochondrial (DBT, P11182); Acetyl-CoA carboxylase 1 (ACACA, Q13085); Acetyl-coenzyme A synthetase 2-like, mitochondrial (ACSS1, Q9NUB1); Methylmalonate-semialdehyde dehydrogenase [acylating], mitochondrial (ALDH6A1, Q02252); Dihydrolipoyl dehydrogenase, mitochondrial (DLD, P09622)

## Metabolites
(S)-Methylmalonic acid semialdehyde; 2-Hydroxybutyric acid; 2-Ketobutyric acid; 3-Hydroxypropionyl-CoA; Acetoacetyl-CoA; Acetyl-CoA; Acrylyl-CoA; Adenosine diphosphate; Adenosine monophosphate; Adenosine triphosphate; Carbon dioxide; Citric acid; Coenzyme A; Hydrogen; Hydrogen Ion; Hydrogen carbonate; Hydroxypropionic acid; L-Glutamic acid; L-Valine; Malonic semialdehyde; Malonyl-CoA; Malonyl-CoA semialdehyde; Methylmalonic acid; NAD; NADH; Oxoglutaric acid; Pantetheine; Phosphoric acid; Propinol adenylate; Propionic acid; Propionyl-CoA; Pyrophosphate; R-Methylmalonyl-CoA; Reduced electron-transfer flavoprotein; S-Methylmalonyl-CoA; Succinyl-CoA; Water; electron-transfer flavoprotein; β-Alanine

## Summary
Malonyl-CoA decarboxylase deficiency, also called malonic aciduria, is a rare inborn error of metabolism (IEM) and autosomal recessive disorder caused by a defective MLYCD gene. The MLYCD gene codes for the protein malonyl-CoA decarboxylase which regulates the creation and degradation of fatty acids. This disorder is characterized by a large accumulation of fatty acid byproducts in the tissues. Symptoms of the disorder include delayed development, hypotonia, seizures, vomiting, diarrhea and cardiomyopathy. Treatment with L-carnitine is very effective, as it encourages beta-oxidation of fatty acids. Less than 30 cases globally have ever been reported, making this disorder extremely rare.

## References
PMID 6145813, PMID 10417274, PMID 3709568, PMID 8259873, PMID 7537025, PMID 16752391, PMID 11481338, PMID 15815621, PMID 1980486, PMID 1670635, PMID 2567699, PMID 10455107, PMID 9869665, PMID 7732023, PMID 12810950, PMID 15333468